cyclohexanediol bis-ethylhexanoate
Mus musculus, Comparative Toxicogenomics Database, MeSH C582952

Interactions in context:
- cyclohexanediol bis-ethylhexanoate results in decreased expression of and results in decreased activity of TYR protein (PMID 23258078)

Effects on cell and tissue processes:
- cyclohexanediol bis-ethylhexanoate results in decreased pigment metabolic process involved in pigmentation, in Cell Line, Tumor (PMID 23258078)
